Reaction catalysed:
- a fatty acid + ATP = a fatty acyl phosphate + ADP
Rhea reactions: a fatty acid + ATP = a fatty acyl phosphate + ADP (RHEA:60168)

This is EC 2.7.2.18, fatty acid kinase.
Class: Transferases (EC 2.-.-.-) > Transferring phosphorus-containing groups (EC 2.7.-.-) > Phosphotransferases with a carboxy group as acceptor (EC 2.7.2.-)
Comments:
- The enzyme is a dimeric complex consisting of an ATP-binding protein (FakA) and a fatty acid-binding protein (FakB).
- The first step in the reaction is the binding of FakB (with a bound fatty acid) to FakA.
- The fatty acid bound to FakB is then phosphorylated by FakA, and the fatty acyl phosphate-bound FakB is released from the complex.
- In the presence of an exchangeable fatty acid pool in the cell membrane, the fatty acy phosphate bound to FakB exchanges with a fatty acid to regenerate the substrate for FakA.
- The system is widespread in Gram-positive bacteria, with most strains possessing a single FakA protein along with multiple FakB subunits that differ in their specificity toward fatty acid substrates.
